Mitochondrial pathway: Vitamin B12 metabolism
Species: Homo sapiens
Database: MitoCarta3.0 (Rath et al. 2021, PMID:33174596)
Parent terms: is a Vitamin metabolism

Members (4):
- MMAA (metabolism of cobalamin associated A): (matrix)
- MMAB (metabolism of cobalamin associated B): (matrix)
- MMADHC (metabolism of cobalamin associated D): (matrix)
- MMUT (methylmalonyl-CoA mutase): (matrix)
